Reaction: D-Fructose + UDPglucose <-> UDP + Sucrose (SABIO-RK)

Acer pseudoplatanus: sucrose synthase (EC 2.4.1.13). Source: A novel sucrose synthase pathway for sucrose degradation in cultured sycamore cells (PMID 16664934).
  - Sucrose + UDP => D-Fructose + UDPglucose; tissue cell suspension culture; pH 7, 25 °C; concentration(UDP) 0.001 M, concentration(Sucrose) 0 to 0.025 M, Km(Sucrose) 0.015 M
Acer pseudoplatanus: sucrose synthase (EC 2.4.1.13). Source: ADPG formation by the ADP-specific cleavage of sucrose-reassessment of sucrose synthase (PMID 1834479).
  - UDP + Sucrose => D-Fructose + UDPglucose; tissue protoplast
Anabaena sp.: sucrose synthase (EC 2.4.1.13), Q9ZEV2. Source: Sucrose metabolism in cyanobacteria: sucrose synthase from Anabaena sp. strain PCC 7119 is remarkably different from the plant enzymes with respect to substrate affinity and amino-terminal sequence (PMID 10592030).
  - D-Fructose + UDPglucose => Sucrose + UDP; activated by Mg2+; pH 7.5, 30 °C; concentration(Mg2+) 0.02 M, Activation constant(Mg2+) 0.0006 ± 0.0001 M, concentration(D-Fructose) 0.1 M, concentration(UDPglucose) 0.01 M
  - UDPglucose + D-Fructose => Sucrose + UDP; activated by Mn2+; pH 7.5, 30 °C; concentration(UDPglucose) 0.01 M, concentration(D-Fructose) 0.1 M, Activation constant(Mn2+) 0.0022 ± 0.0003 M
  - UDPglucose + D-Fructose => UDP + Sucrose; pH 7.5, 30 °C; Vmax/Km(D-Fructose) 9.6e-05 katal mol^-1, concentration(D-Fructose) 0 to 0.12 M, Vmax 5e-06 katal l^-1, concentration(UDPglucose) 0.01 M, Km(D-Fructose) 0.052 M
  - UDPglucose + D-Fructose => Sucrose + UDP; pH 7.5, 30 °C; Vmax 5e-06 katal l^-1, concentration(UDPglucose) 0 to 0.01 M, concentration(D-Fructose) 0.1 M, Km(UDPglucose) 0.0027 M, Vmax/Km(UDPglucose) 0.00185 katal mol^-1
  - UDP + Sucrose => D-Fructose + UDPglucose; pH 6.5, 30 °C; Vmax/Km(Sucrose) 2.5e-05 katal mol^-1, Km(Sucrose) 0.303 M, Vmax 7.7e-06 katal l^-1, concentration(Sucrose) 0 to 0.6 M, concentration(UDP) 0.005 M
  - UDP + Sucrose => UDPglucose + D-Fructose; pH 6.5, 30 °C; Vmax 7.4e-06 katal l^-1, Km(UDP) 0.00125 M, concentration(UDP) 0 to 0.005 M, Vmax/Km(UDP) 0.00592 katal mol^-1, concentration(Sucrose) 0.6 M
Daucus carota: sucrose synthase (EC 2.4.1.13), P49035. Source: Biochemical, physiological, and molecular characterization of sucrose synthase from Daucus carota (PMID 7784526).
  - UDP + Sucrose => UDPglucose + D-Fructose; tissue root; pH 7.5, 30 °C; concentration(Sucrose) 0 to 0.4 M, Km(Sucrose) 0.087 M, concentration(UDP) 0 to 0.004 M, Km(UDP) 0.00039 M
  - Sucrose + UDP => D-Fructose + UDPglucose; tissue root; inhibited by Glucose; rate law Uncompetitive inhibition; pH 7.5, 30 °C; concentration(Sucrose) 0.025 to 0.1 M, Ki(Glucose) 0.0043 M, concentration(UDP) 0.002 M, concentration(Glucose) 0 to 0.01 M
  - Sucrose + UDP => UDPglucose + D-Fructose; tissue root; rate law Noncompetitive product inhibition; pH 7.5, 30 °C; Ki(D-Fructose) 0.0172 M, concentration(Sucrose) 0.025 to 0.1 M, concentration(UDP) 0.002 M, concentration(D-Fructose) 0 to 0.01 M
Hordeum vulgare: sucrose synthase (EC 2.4.1.13), SS1 (P31922). Source: The Spatial Distribution of Sucrose Synthase Isozymes in Barley (PMID 12223688).
  - Sucrose + UDP => UDPglucose + D-Fructose; tissue root; rate law Michaelis-Menten; 25 °C; Km(Sucrose) 0.03 M, concentration(UDP) 0.0005 M, concentration(Sucrose) 0 to 0.1 M
  - UDP + Sucrose => D-Fructose + UDPglucose; tissue root; rate law Michaelis-Menten; 25 °C; concentration(UDP) 0 to 0.0005 M, concentration(Sucrose) 0.1 M, Km(UDP) 5e-06 M
Oryza sativa: sucrose synthase (EC 2.4.1.13).
  - UDP + Sucrose => UDPglucose + D-Fructose; rate law Michaelis-Menten; pH 7.4, 37 °C; concentration(Sucrose) 0.005 M, Keq 3.3, concentration(UDP) 0 to 0.00125 M, Km(UDP) 0.00011 M
Oryza sativa: sucrose synthase (EC 2.4.1.13), SUS1 (P31924). Source: Enzymic mechanism of starch stynthesis in ripening rice grains. VII. Purification and enzymic properties of sucrose synthetase (PMID 4718788).
  - UDPglucose + D-Fructose => Sucrose + UDP; tissue seed; rate law Michaelis-Menten; pH 8, 37 °C; concentration(D-Fructose) 0.01 M, Km(UDPglucose) 0.0053 M, Vmax 0.000105 mol s^-1 g^-1, concentration(UDPglucose) 0 to 0.032 M
  - UDPglucose + D-Fructose => Sucrose + UDP; tissue seed; rate law Michaelis-Menten; pH 8, 37 °C; Vmax 0.0001183 mol s^-1 g^-1, concentration(D-Fructose) 0 to 0.01 M, concentration(UDPglucose) 0.032 M, Km(D-Fructose) 0.0069 M
  - UDP + Sucrose => UDPglucose + D-Fructose; tissue seed; rate law Michaelis-Menten; pH 6, 37 °C; concentration(UDP) 0 to 0.0055 M, concentration(unknown compound) 0.019 to 0.076 mg/ml, concentration(Sucrose) 0.6 M, Km(UDP) 0.0008 M
  - UDP + Sucrose => D-Fructose + UDPglucose; tissue seed; rate law Michaelis-Menten; pH 6, 37 °C; Km(Sucrose) 0.29 M, concentration(UDP) 0.011 M, concentration(Sucrose) 0 to 0.6 M, concentration(unknown compound) 0.019 to 0.076 mg/ml
Phaseolus aureus: sucrose synthase (EC 2.4.1.13).
  - Sucrose + UDP => D-Fructose + UDPglucose; rate law Michaelis-Menten; pH 7.5, 25 °C; Km(UDP) 0.00019 M
Phaseolus aureus: sucrose synthase (EC 2.4.1.13), SS1 (Q01390). Source: The purification and properties of sucrose synthetase from etiolated Phaseolus aureus seedlings (PMID 4624446).
  - Sucrose + UDP => D-Fructose + UDPglucose; tissue seedling; rate law Michaelis-Menten; pH 7.5, 25 °C; concentration(Sucrose) 0 to 0.2 M, Keq 0.149, Km(Sucrose) 0.017 M
Pisum sativum: sucrose-phosphate synthase (EC 2.4.1.14), SUS2 (O24301). Source: Multiple, distinct isoforms of sucrose synthase in pea (PMID 11598239).
  - UDP + Sucrose => D-Fructose + UDPglucose; rate law Substrate inhibition; recombinant; pH 7.5, 30 °C; Km(UDP) 0.000145 ± 1.2e-05 M, Ki(UDP) 0.000175 ± 2.6e-05 M, concentration(Sucrose) 0.01 to 0.2 M, Km(Sucrose) 0.0427 ± 0.0022 M, concentration(UDP) 5e-05 to 0.002 M
  - D-Fructose + UDPglucose => UDP + Sucrose; rate law Substrate inhibition; recombinant; pH 9, 30 °C; Ki(UDPglucose) 5.9e-05 ± 1.4e-05 M, Km(D-Fructose) 0.0209 ± 0.0016 M, Km(UDPglucose) 5.8e-05 ± 6e-06 M, concentration(UDPglucose) 5e-05 to 0.001 M, concentration(D-Fructose) 0.001 to 0.1 M
Pisum sativum: sucrose-phosphate synthase (EC 2.4.1.14), sus (O24302). Source: Multiple, distinct isoforms of sucrose synthase in pea (PMID 11598239).
  - UDP + Sucrose => UDPglucose + D-Fructose; rate law Substrate inhibition; recombinant; pH 7.5, 30 °C; concentration(Sucrose) 0.01 to 0.2 M, concentration(UDP) 5e-05 to 0.002 M, Km(UDP) 8.2e-05 ± 9e-06 M, Ki(UDP) 0.000107 ± 2.4e-05 M, Km(Sucrose) 0.0321 ± 0.0021 M
  - UDPglucose + D-Fructose => Sucrose + UDP; rate law Substrate inhibition; recombinant; pH 9, 30 °C; Ki(UDPglucose) 4.1e-05 ± 1.8e-05 M, Km(D-Fructose) 0.0104 ± 0.0012 M, Ki(D-Fructose) 0.0421 ± 0.0111 M, concentration(UDPglucose) 5e-05 to 0.001 M, concentration(D-Fructose) 0.001 to 0.1 M, Km(UDPglucose) 0.000209 ± 2.7e-05 M
Pisum sativum: sucrose-phosphate synthase (EC 2.4.1.14), sus3 (Q9AVR8). Source: Multiple, distinct isoforms of sucrose synthase in pea (PMID 11598239).
  - UDP + Sucrose => D-Fructose + UDPglucose; rate law Substrate inhibition; recombinant; pH 7.5, 30 °C; concentration(UDP) 5e-05 to 0.002 M, Ki(UDP) 7.2e-05 ± 7e-06 M, Km(Sucrose) 0.0675 ± 0.0016 M, concentration(Sucrose) 0.01 to 0.2 M, Km(UDP) 0.000114 ± 5e-06 M
  - UDPglucose + D-Fructose => Sucrose + UDP; rate law Substrate inhibition; recombinant; pH 9, 30 °C; Ki(UDPglucose) 0.000126 ± 3.1e-05 M, concentration(D-Fructose) 0.001 to 0.1 M, concentration(UDPglucose) 5e-05 to 0.001 M, Km(D-Fructose) 0.0091 ± 0.0009 M, Km(UDPglucose) 9e-05 ± 8e-06 M
Pyrus pyrifolia: sucrose synthase (EC 2.4.1.13).
  - D-Fructose + UDPglucose => UDP + Sucrose; rate law Michaelis-Menten; pH 8, 30 °C; concentration(D-Fructose) 0.05 M, concentration(UDPglucose) 0 to 0.002 M, Km(UDPglucose) 5e-05 ± 3e-06 M, Vmax 5e-05 ± 8e-06 mol s^-1 g^-1
  - UDPglucose + D-Fructose => Sucrose + UDP; rate law Michaelis-Menten; pH 8, 30 °C; Km(UDPglucose) 3e-05 ± 1e-06 M, Vmax 4.167e-05 ± 1.333e-06 mol s^-1 g^-1, concentration(UDPglucose) 0 to 0.002 M, concentration(D-Fructose) 0.05 M
  - Sucrose + UDP => UDPglucose + D-Fructose; rate law Michaelis-Menten; pH 7, 30 °C; Km(Sucrose) 0.0376 ± 0.00679 M, Vmax 5.933e-05 ± 2.667e-06 mol s^-1 g^-1, concentration(UDP) 0.005 M, concentration(Sucrose) 0 to 0.2 M
  - UDP + Sucrose => UDPglucose + D-Fructose; rate law Michaelis-Menten; pH 7, 30 °C; concentration(Sucrose) 0.2 M, Vmax 3.8e-05 ± 6.667e-08 mol s^-1 g^-1, Km(UDP) 0.00041 ± 0.00014 M, concentration(UDP) 0 to 0.005 M
Pyrus pyrifolia: sucrose synthase (EC 2.4.1.13), PypSUS1 (Q9FRX3). Source: Purification and characterization of two sucrose synthase isoforms from Japanese pear fruit (PMID 10845453).
  - D-Fructose + UDPglucose => Sucrose + UDP; tissue fruit; rate law Michaelis-Menten; pH 8, 30 °C; Vmax 5.7e-05 ± 9.667e-06 mol s^-1 g^-1, concentration(D-Fructose) 0 to 0.05 M, Km(D-Fructose) 0.0186 ± 0.0026 M, concentration(UDPglucose) 0.002 M
  - D-Fructose + UDPglucose => UDP + Sucrose; tissue fruit; rate law Michaelis-Menten; pH 8, 30 °C; Km(D-Fructose) 0.00977 ± 0.0017 M, concentration(D-Fructose) 0 to 0.05 M, concentration(UDPglucose) 0.002 M, Vmax 4.767e-05 ± 6.667e-07 mol s^-1 g^-1
  - Sucrose + UDP => UDPglucose + D-Fructose; tissue fruit; rate law Michaelis-Menten; pH 7, 30 °C; Vmax 5.983e-05 ± 1.667e-06 mol s^-1 g^-1, concentration(UDP) 0 to 0.005 M, Km(UDP) 6.9e-05 ± 1e-05 M, concentration(Sucrose) 0.2 M
  - Sucrose + UDP => UDPglucose + D-Fructose; tissue fruit; rate law Michaelis-Menten; pH 7, 30 °C; concentration(Sucrose) 0 to 0.2 M, Km(Sucrose) 0.036 ± 0.0039 M, concentration(UDP) 0.005 M, Vmax 4e-05 ± 6.667e-07 mol s^-1 g^-1
Solanum tuberosum: sucrose synthase (EC 2.4.1.13).
  - UDP + Sucrose => D-Fructose + UDPglucose; rate law Substrate inhibition; recombinant; pH 7.6, 30 °C; concentration(UDP) 1e-06 to 0.001 M, Km(UDP) 4e-06 ± 8e-07 M, Vmax 0.0004183 ± 6.167e-05 katal g^-1, concentration(Sucrose) 1 M, Ki(UDP) 0.00011 ± 1e-05 M
  - D-Fructose + UDPglucose => UDP + Sucrose; rate law Substrate inhibition; recombinant; pH 8, 30 °C; Km(UDPglucose) 0.0005 ± 4e-05 M, Ki(UDPglucose) 0.0023 ± 0.00022 M, concentration(D-Fructose) 0.01 M, concentration(UDPglucose) 1e-05 to 0.004 M, Vmax 0.0003633 ± 7.833e-05 katal g^-1
  - D-Fructose + UDPglucose => UDP + Sucrose; rate law Substrate inhibition; recombinant; pH 8, 30 °C; Km(D-Fructose) 0.0021 ± 0.0002 M, concentration(D-Fructose) 0.0001 to 0.1 M, concentration(UDPglucose) 0.002 M, Ki(D-Fructose) 0.0359 ± 0.00231 M, Vmax 0.0001767 ± 5e-06 katal g^-1
  - D-Fructose + UDPglucose => UDP + Sucrose; rate law Competitive inhibition; recombinant; pH 8, 30 °C; concentration(UDPglucose) 0.0005 M, concentration(5-Deoxy-beta-D-fructose) 0 to 0.01 M, Ki(5-Deoxy-beta-D-fructose) 0.0003 M, concentration(D-Fructose) 0.0001 to 0.1 M
  - D-Fructose + UDPglucose => Sucrose + UDP; rate law Inhibition; recombinant; pH 8, 30 °C; concentration(UDPglucose) 0.001 M, Ki(Ni2+) 3.5e-05 M, concentration(D-Fructose) 0.02 M
  - UDPglucose + D-Fructose => Sucrose + UDP; rate law Inhibition; recombinant; pH 8, 30 °C; concentration(D-Fructose) 0.02 M, concentration(UDPglucose) 0.001 M, Ki(Zn2+) 2.5e-05 M
Solanum tuberosum: sucrose synthase (EC 2.4.1.13), P10691. Source: Expression, purification and characterization of recombinant sucrose synthase 1 from Solanum tuberosum L. for carbohydrate engineering (PMID 14711497).
  - Sucrose + UDP => D-Fructose + UDPglucose; rate law Michaelis-Menten; recombinant; pH 7.6, 30 °C; Km(Sucrose) 0.0916 ± 0.0079 M, concentration(UDP) 0.0001 M, Vmax 0.0002117 ± 5e-06 katal g^-1, concentration(Sucrose) 0.01 to 1 M
  - UDPglucose + D-Fructose => Sucrose + UDP; rate law Product inhibition; recombinant; pH 8, 30 °C; concentration(UDPglucose) 0.0005 M, concentration(D-Fructose) 0.002 M, concentration(UDP) 0 to 0.001 M, Ki(UDP) 0.00012 M
  - D-Fructose + UDPglucose => UDP + Sucrose; inhibited by Cu2+; rate law Inhibition; recombinant; pH 8, 30 °C; Ki(Cu2+) 1.5e-05 M, concentration(UDPglucose) 0.001 M, concentration(D-Fructose) 0.02 M
Vigna radiata: sucrose synthase (EC 2.4.1.13), SS1 (Q01390). Source: An increase in apparent affinity for sucrose of mung bean sucrose synthase is caused by in vitro phosphorylation or directed mutagenesis of Ser11 (PMID 10050318).
  - UDPglucose + D-Fructose => UDP + Sucrose; recombinant; pH 7.5, 30 °C; Km(UDPglucose) 0.00036 M, concentration(D-Fructose) 0.002 to 0.01 M, Km(D-Fructose) 0.0046 M, concentration(UDPglucose) 0.0002 to 0.001 M
  - UDP + Sucrose => D-Fructose + UDPglucose; recombinant; pH 7.5, 30 °C; concentration(UDP) 0.01 M, kcat/Km(Sucrose) 6.4 M^-1 s^-1, concentration(Sucrose) 0.02 to 0.1 M, kcat 0.39 s^-1, Km(Sucrose) 0.061 M
  - D-Fructose + UDPglucose => Sucrose + UDP
  - Sucrose + UDP => D-Fructose + UDPglucose
  - UDPglucose + D-Fructose => UDP + Sucrose
  - UDP + Sucrose => UDPglucose + D-Fructose; recombinant; pH 7.5, 30 °C; kcat/Km(Sucrose) 5.3 M^-1 s^-1, kcat 0.85 s^-1, concentration(UDP) 0.01 M, concentration(Sucrose) 0.02 to 0.1 M